Reactions of a pathway with the enzymes measured for them
1. H2O + Cyclohexylsulfamate <-> Sulfate + Cyclohexylamine
2. NAD+ + trans-Cyclohexane-1,2-diol <-> NADH + H+ + 2-Hydroxycyclohexan-1-one
3. H2O + 1,8-Diazacyclotetradecane-2,9-dione <-> N-(6-Aminohexanoyl)-6-aminohexanoate
4. H2O + epsilon-Caprolactam <-> 6-Aminohexanoate
5. 2-Oxoglutarate + 6-Aminohexanoate <-> Glutamate + 6-Oxohexanoate
6. N-Cyclohexylformamide <-> H2O + Cyclohexyl isocyanide
7. H2O + N-Cyclohexylformamide <-> Formate + Cyclohexylamine
8. NAD+ + cis-Cyclohexane-1,2-diol <-> NADH + H+ + 2-Hydroxycyclohexan-1-one
9. NAD+ + Cyclohexanol <-> NADH + H+ + Cyclohexanone
   alcohol dehydrogenase (EC 1.1.1.1): Coturnix coturnix japonica ADH1 (P19631); Equus caballus P00327; Homo sapiens ADH1B (P00325), ADH1C (P00326), ADH1A (P07327), ADH4 (P08319); Macaca mulatta ADH1A (P28469); Mesocricetus auratus; Rattus norvegicus Adh5 (P12711); Struthio camelus ADH4 (P80468)
   enzyme (EC ): Pseudomonas putida morB (Q51990)
   carbonyl reductase (NADPH) (EC 1.1.1.184): Mesocricetus auratus
   inhibitors (-): 5alpha-Androstane-17beta-ol-3-one; Androst-4-ene-3,17-dione
10. H2O + O2 + Cyclohexylamine <-> NH3 + H2O2 + Cyclohexanone
11. H+ + NADPH + O2 + 2-Hydroxycyclohexan-1-one <-> H2O + NADP+ + 6-Hydroxyhexan-6-olide
12. NAD+ + 2-Hydroxycyclohexan-1-one <-> NADH + H+ + Cyclohexan-1,2-dione
13. H+ + NADPH + 2-Hydroxycyclohexan-1-one <-> NADP+ + 1-Oxa-2-oxo-3-hydroxycycloheptane
14. H+ + NADPH + O2 + 2-Hydroxycyclohexan-1-one <-> H2O + NADP+ + 1-Oxa-2-oxo-3-hydroxycycloheptane
15. H2O + N-(6-Aminohexanoyl)-6-aminohexanoate <-> 2 6-Aminohexanoate
16. H2O + NADP+ + 6-Oxohexanoate <-> H+ + NADPH + Adipate
17. 6-Oxohexanoate <-> H2O + Cyclohexan-1,2-dione
18. H+ + NADPH + O2 + Cyclohexanone <-> H2O + NADP+ + 6-Hexanolide
   cyclohexanone monooxygenase (EC 1.14.13.22): Nocardia globerula; Pseudomonas fluorescens
19. ATP + Coenzyme A + Adipate <-> Diphosphate + AMP + Adipyl-CoA
20. H2O + 6-Hexanolide <-> 6-Hydroxyhexanoate
21. 6-Hexanolide <-> 6-Oxohexanoate
22. FAD + Adipyl-CoA <-> FADH2 + 5-Carboxy-2-pentenoyl-CoA
23. NAD+ + 6-Hydroxyhexanoate <-> NADH + H+ + 6-Oxohexanoate
24. NADP+ + 6-Hydroxyhexanoate <-> H+ + NADPH + 6-Oxohexanoate
25. H2O + 5-Carboxy-2-pentenoyl-CoA <-> (3S)-3-Hydroxyadipyl-CoA
26. NAD+ + (3S)-3-Hydroxyadipyl-CoA <-> NADH + H+ + 3-Oxoadipyl-CoA

Pathway: Caprolactam degradation (SABIO-RK).
Class: Xenobiotics Biodegradation and Metabolism